# (Z)-3-ureidoacrylate-peracid amidohydrolase
KEGG reaction R09947

Equation:
(Z)-3-Ureidoacrylate peracid + H2O <=> (Z)-3-Peroxyaminoacrylate + Carbamate

Compounds:
- H2O (C00001, H2O)
- Carbamate (C01563, CH3NO2)
- (Z)-3-Ureidoacrylate peracid (C20231, C4H6N2O4)
- (Z)-3-Peroxyaminoacrylate (C20249, C3H5NO3)

Substrate-product pairs:
- (Z)-3-Ureidoacrylate peracid / (Z)-3-Peroxyaminoacrylate (RC02737)
- Carbamate / (Z)-3-Ureidoacrylate peracid (RC02738)

Pathways:
- Pyrimidine metabolism (map00240)
- Metabolic pathways (map01100)

Modules:
- Pyrimidine degradation, uracil => 3-hydroxypropanoate (M00939)

Enzymes:
- ureidoacrylate amidohydrolase (EC 3.5.1.110)

Orthologs:
- ureidoacrylate peracid hydrolase (rutB, K09020): E. coli rutB

Comment:
- the first step of two-step reaction (see R09948, R09947+R07316)
